MNXR199911: reaction in the MetaNetX namespace

Reaction: (2S)-4-propylidenepyrrolidine-2-carboxy-[SibD non-ribosomal peptide synthase] (MNXM1562855) + O-[S-3,5-dihydroxy-4-methylanthranilyl]serine residue (MNXM163538) = (2S)-1-(2-amino-3,5-dihydroxy-4-methylbenzoyl)-4-propylidenepyrrolidine-2-carboxy-[SibD non-ribosomal peptide synthase] (MNXM1562930) + a holo-[SibE aryl-carrier protein] (MNXM166789)
Mass and charge balanced.
Compounds:
- (2S)-4-propylidenepyrrolidine-2-carboxy-[SibD non-ribosomal peptide synthase] (MNXM1562855; metacycM:Dihydropyrrole-SibD), C22H36N4O9PS*2, charge -1, SMILES [*]N[C@@H](COP(=O)([O-])OCC(C)(C)[C@@H](O)C(=O)NCCC(=O)NCCSC(=O)[C@@H]1C/C(=C/CC)CN1)C([*])=O
- O-[S-3,5-dihydroxy-4-methylanthranilyl]serine residue (MNXM163538; chebi:131913), C22H32N4O11PS*2, charge -1, SMILES [*]N[C@@H](COP(=O)([O-])OCC(C)(C)[C@@H](O)C(=O)NCCC(=O)NCCSC(=O)C1=C(N)C(O)=C(C)C(O)=C1)C([*])=O
- (2S)-1-(2-amino-3,5-dihydroxy-4-methylbenzoyl)-4-propylidenepyrrolidine-2-carboxy-[SibD non-ribosomal peptide synthase] (MNXM1562930; metacycM:Intermediate-SibD), C30H43N5O12PS*2, charge -1, SMILES [*]N[C@@H](COP(=O)([O-])OCC(C)(C)[C@@H](O)C(=O)NCCC(=O)NCCSC(=O)[C@@H]1C/C(=C/CC)CN1C(=O)C1=C(N)C(O)=C(C)C(O)=C1)C([*])=O
- a holo-[SibE aryl-carrier protein] (MNXM166789; metacycM:Holo-SibE-Proteins), C14H25N3O8PS*2, charge -1, SMILES [*]N[C@@H](COP(=O)([O-])OCC(C)(C)[C@@H](O)C(=O)NCCC(=O)NCCS)C([*])=O

The same reaction in each source database:
- MetaCyc RXN-23242: (2S)-4-propylidenepyrrolidine-2-carboxy-[SibD non-ribosomal peptide synthase] + a 3,5-dihydroxy-4-methyl-anthranilyl-[SibE aryl-carrier protein] => (2S)-1-(2-amino-3,5-dihydroxy-4-methylbenzoyl)-4-propylidenepyrrolidine-2-carboxy-[SibD non-ribosomal peptide synthase] + a holo-[SibE aryl-carrier protein]
